# RHL41 regulon

Organism: Arabidopsis thaliana
Source: AGRIS AtRegNet

Targets (1):
- FRU (AT2G28160), FER-like regulator of iron uptake: direct, PMID 26556796

Regulator gene: AT5G59820, C2H2-type zinc finger family protein
